Type: complex
Organism: Homo sapiens

Targets:
1. [this complex] down-regulates Inflammation (phenotype). PMID 27060871

Regulator: Interleukin-37 receptor-ligand complex
Identifier: SIGNOR-C652
Members: IL18R1, SIGIRR